Role of AKAP13 in cardiac function
AKAP12 Signaling Complex: Impacts of Compartmentalizing cAMP‐Dependent Signaling Pathways in the Heart and Various Signaling Systems. Hanan Qasim, et al. J Am Heart Assoc. 2020 Jul 7;9(13):e016615. PMC7670535, F1

Role of AKAP13 in cardiac function. GPCR signaling is directed by the type of ligand binding to this receptor. The nature of the ligand would favorably shift the equilibrium to a specific conformation of the receptor, which signals through a distinct G protein. For AKAP13 and GPCR signaling in the heart, it has been associated with 2 distinct G protein–signaling pathways (Gα12 and Gαs). A, When stimulation of β‐AR stabilizes its conformation to signal through Gα12, AKAP13 signalosome is attracted near the receptor. AKAP13 interacts with Gα12 allowing Rho‐GEF stimulation. Upon Rho‐GEF stimulation, both SRF (Rho‐GEF guanosine triphosphatase) and myocyte enhancer factor 2C (transcription factor) activities are increased. However, the mechanism of their activation depends on different regions of AKAP13. Activation of myocyte enhancer factor 2C depends on the carboxyl region of AKAP13 (BRX), whereas SRF activation depends on the GEF region of AKAP13. Collectively, this suggests that increased gene expression of factors associated with cardiac development may be partially dependent on AKAP13. B, AKAP13 has been reported in the cardiac hypertrophic signaling. Under states of increased hemodynamic load, it is usually accompanied by a favorable state of Gαs pathway signaling within the cardiomyocytes. AKAP13 signalosome releases PKD to phosphorylate HDAC5. Phosphorylation of HDAC5 activates MEF2, which drives the transcription of genes associated with cell growth, Ca2+ handling, and contraction. The aforementioned multistep process of PKD release starts with PKA activation as a response to the Gαs pathway. PKA further phosphorylates PKC. Phosphorylation of PKC activates PKD, leading to its dissociation from the signalosome. α12 indicates α subunit of Gα12 protein; αs, α subunit of Gαs protein; β‐AR, β‐adrenergic receptor; AKAP, A‐kinase anchoring protein; GPCR, G protein–coupled receptor; HDAC5, histone deacetylase 5; MEF2C, myocyte enhancer factor 2C; PKA, protein kinase A; PKC, protein kinase C; PKD, protein kinase D; PM, plasma membrane; Rho‐GEF, Rho guanine nucleotide exchange factor; and SRF, serum response factor.

Text mining of the figure suggests these Homo sapiens genes: AKAP13, SRF, MEF2C
Text mining of the figure suggests these Mus musculus genes: Akap13, Srf, Mef2c
